EC 1.5.1.3: dihydrofolate reductase (BRENDA) (part 29 of 34)
Reaction: 5,6,7,8-tetrahydrofolate + NADP+ = 7,8-dihydrofolate + NADPH + H+

Storage:
- -20°C, 20 mM potassium phosphate, pH 7.0, 0.1 mM EDTA, 10 mM dithiothreitol, 0.2 M KCl, 20% glycerol, mutant S108Q loss of 40% activity after 7 months; Plasmodium falciparum [Sirawaraporn 1997]
- -20°C, 20 mM potassium phosphate, pH7.0, 0.1 mM EDTA, 10 mM dithiothreitol, 0.2 M KCl, 20% glycerol, mutants S108G, S108A and S108C stable over 7 months; Plasmodium falciparum [Sirawaraporn 1997]
- -20°C, 40% glycerol, pH 7.4, 5 mM dithiothreitol, 1 mM EDTA, 1 month; Leishmania tropica [Meek 1985]
- -20°C, 50% glycerol, 0.1 M potassium phosphate, pH 7.0, less than 10% loss of activity, 6 months; Homo sapiens [Jarabak 1971]
- -20°C, 50% glycerol, 30% loss of activity after 9 months; Pneumocystis carinii [Delves 1993]
- -20°C, freeze-dried, several months; Lacticaseibacillus casei [Dann 1976]
- -20°C, purified recombinant protein, stable at pH 6.0 over a period of 1 month; Trypanosoma cruzi, Leishmania braziliensis, Leishmania panamensis [Osorio 2013]
- -20°C, several months; Plasmodium vivax [Tahar 2001]
- -60°C, 0.02 mM NADPH, 3 months, frequent freezing and thawing, stable; Gallus gallus [Kaufman 1966]
- -65°C, frozen tissue, 4 months; Rattus norvegicus [Johnson 1982]
- -70°C, 10% glycerol, less than 5% loss of activity after 9 months; Pneumocystis carinii [Delves 1993]
- -80°C, 1 year; Bos taurus [Kaufman 1976]
- 4°C for several weeks; Escherichia coli [Baccanari 1975]
- 4°C, 0.1 M imidazole, pH 7.2, 25% glycerol, stable; Glycine max [Ratnam 1987]
- 4°C, 40-50% loss of activity after 1 month; Leishmania tropica [Meek 1985]
- 4°C, a few days; Lacticaseibacillus casei [Dann 1976]
- 4°C, above 1 mg/ml protein concentration, 1 month; Candida albicans [Baccanari 1989]
- 4°C, pH 7, 20% glycerol, 1 mM EDTA, 1 mM dithiothreitol, at least 90% of activity retained, 2-3 weeks; Salmonella enterica subsp. enterica serovar Typhimurium [Joyner 1984]
- 4°C, pure, 20% glycerol, several weeks; Candida albicans [Baccanari 1989]
- 4°C, several weeks; Bos taurus [Kaufman 1976]
- 5°C, 50 mM Tris-HCl, pH 8.3, 1 mM EDTA, 1 mM dithiothreitol, 1 M KCl, 0.6 mM 7,8-dihydrofolate, 50% loss of activity overnight; Plasmodium berghei [Ferone 1980]
- 5°C, enzyme after affinity chromatography, half-life 2 days; Tetradesmus obliquus [Bachmann 1987]
- ammonium sulfate, 55% saturation, 0°C, for at least 1 year; Crithidia fasciculata [Oe 1983]
- on ice, loss of 20-60% activity after 2 h; Drosophila melanogaster [Rancourt 1990]

Organic solvents:
- dimethyl sulfoxide (less than 3% inhibition in presence of dimethylsulfoxide at concentrations used for inhibitor dissolvation); Homo sapiens, Danio rerio [Kao 2008]
- DMSO (irreversibly impairs the enzymatic activity at 30% v/v); Mus musculus [Lim 2014]
- urea (dihydrofolate reductase hvDHFR1 is ,12 kcal/mol more stable to urea denaturation than dihydrofolate reductase hvDHFR2. NaCl, KCl, and CsCl enhance the stability to urea denaturation); Haloferax volcanii [Wright 2002]

Crystal structure:
- 2.1 A resolution neutron structure of a pseudo-Michaelis complex determined at acidic pH, direct observation of the catalytic proton and its parent solvent molecule; Escherichia coli [Wan 2021]
- analysis of higher energy conformational substrates by NMR relaxation dispersion. The maximum hydride transfer and steady-state turnover rates are governed by the dynamics of transitions between ground and excited states of the intermediates. Model of conformational changes during the catalytic cycle; Escherichia coli [Boehr 2006]
- binding mode analysis and docking approaches of inhibitors, and comparison between human and Mycobacterium tuberculosis enzyme. Presence of empty spaces around the 2,4-diamonodeazapteridine and N10-phenyl rings of inhibitors in the Mycobacterium tuberculosis enzyme active site that are not found in the human structures; Mycobacterium tuberculosis [da Cunha 2008]
- binding to trimethoprim, structure analysis; Escherichia coli [Kraut 1987]
- co-crystallization of the purified enzyme with inhibitor 2-amino-4-oxo-4,7-dihydro-pyrrolo[2,3-d]pyrimidine-methyl-phenyl-L-glutamic acid and FdUMP in the TS site and NADPH and methotrexate in the DHFR site, X-ray diffraction structure determination and analysis at 3.45 A resolution, PDB ID 4Q0D; Cryptosporidium hominis [Kumar 2014]
- CoMFA and quantum chemical calculations studies on pyrimethamine derivatives active against quadruple mutant N5I/C59R/S108N/I164L. Residue N108 is the cause of pyrimethamine resistance with the highest repulsive interaction energy; Plasmodium falciparum [Maitarad 2008]
- comparison of temperature dependence of dynamics between Geobacillus stearothermophilus and Escherichia coli enzymes using elastic coherent scattering. The Geobacillus' enzyme has a significantly broader distribution and slightly larger amplitudes of the atomic mean-square displacements extracted from the dynamic structure factor; Geobacillus stearothermophilus, Escherichia coli [Meinhold 2008]
- comparison of the backbone conformation in crystal structures, detection of mutational insertions; Bacteria, vertebrata [Kraut 1987, Freisheim 1984]
- crystal structure of complex with methotrexate; Escherichia coli [Bolin 1982]
- crystal structure of seleno- and telluromethionine-containing enzyme in complex with methotrexate and CaCl2 by vapour diffusion hanging drop method, X-ray analysis with synchotron and rotating anode generator as X-ray source; Escherichia coli [Boles 1995]
- crystal structure of the wild-type chromosomal DHFR from Staphylococcus aureus in complex with NADPH and trimethoprim is determined to 1.95 A resolution. The enzyme maintains the conserved fold of DHFR observed in other species with the active site core formed by an eight-stranded beta-sheet and four alpha-helices surrounding the core; Staphylococcus aureus [Heaslet 2009]
- crystal structure, complex with 2,4-diamino-5,6-dihydro-6,6-dimethyl-5-(4'-methoxyphenyl)-s-triazine; Gallus gallus [Roth 1983]
- crystallization of refolded recombinant enzyme as ternary complex with NADPH and various inhibitors; Pneumocystis carinii [Delves 1993]
- enzyme in ternary complex with NADPH and inhibitor (Z)-2,4-diamino-5-[2-(2'-methoxyphenyl)-propenyl]-furo[2,3-d]pyrimidine, protein is incubated with a 10:1 molar excess of NADPH and the inhibitor for one h over ice prior to crystallization using the hanging drop vapor diffusion method, 0.008 ml of protein solution containing 100 mM K2HPO4, pH 6.9, and 30% saturated ammonium sulfate, over a reservoir solution of 100 mM K2HPO4, pH 6.9, and 60% saturated ammonium sulfate with 3% v/v ethanol, several days, X-ray diffraction structure determination and analysis at 1.4-1.7 A resolution; Homo sapiens [Cody 2009a]
- enzyme in ternary complex with NADPH and inhibitor methotrexate, soaking of crystals in 0.1 M Bis-Tris, pH 5.5, 0.2 M CaCl2 and 22.5% w/v PEG 3350 supplemented with 5 mM beta-NADPH at 4°C for 8 h, cryoprotection with 20% v/v glycerol and 5 mM beta-NADPH, X-ray diffraction structure determination and analysis at 2.3 A resolution; Bacillus anthracis [Bennett 2009]
- enzyme mutant Q35S/N64S in complex with NADPH and inhibitor N-(4-[(2-amino-6-ethyl-4-oxo-3,4-dihydrothieno[2,3-d ]pyrimidin-5-yl)thio]benzoyl)-L-glutamic acid, and enzyme mutant Q35K in complex with NADPH and inhibitor N-{4-[(2-amino-6-methyl-4-oxo-3,4-dihydrothieno[2,3-d ]pyrimidin-5-yl)thio]benzoyl}-L-glutamic acid, X-ray diffraction structure determination and analysis at 1.2-1.5 A resolution; Homo sapiens [Gangjee 2009b]
- holo and ternary complexes with NADPH and the inhibitor 2,4-diamino-6-(2-hydroxydibenz[b,f]azepin-5-yl)methylpteridine, to 1.9 and 1.4 A resolution, respectively. Modeling data of inhibitor 4-([5-[(2,4-diaminopteridin-6-yl)methyl]-5H-dibenzo[b,f]azepin-2-yl]oxy)butane-1,1-diol in the active site indicate that binding would require ligand-induced conformational changes to the enzyme for the inhibitor to fit or that the inhibitor side-chain would have to adopt an alternative binding mode to that observed for similar inhibitors. The complexes have a decreased active-site volume compared with complexes of the enzyme from Pneumocystis carinii; Mus musculus [Cody 2008a]
- in complex with inhibitor 1,4-phenylenebis(methylene) bis(N-[amino(imino)methyl](imidothiocarbamate)) and NADPH. Inhibitor exploits a unique binding surface in loop M20; Escherichia coli [Summerfield 2006]
- in complex with inhibitor isoniazid, acyclic 4R isonicotinoyl-NADP adduct binds to and inhibits enzyme; Mycobacterium tuberculosis [Argyrou 2006]
- in complex with methotrexate, at 2.4 A resolution. Modeling of inhibitor 5-nitro-6-methylamino-isocytosine into the active site reveals four potential hydrogen bonds; Bacillus anthracis [Bennett 2007]
- in complex with NADPH and inhibitors, hanging drop vapor diffusion method, using; Trypanosoma brucei [Vanichtanankul 2011]
- in the excited state of the enzyme:THF:NADPH product release complex, the reduced nicotinamide ring of the cofactor transiently enters the active site where it displaces the pterin ring of the THF product. The p-aminobenzoyl-L-glutamate tail of THF remains weakly bound in a widened binding cleft; Escherichia coli [Oyen 2017]
- microsecond compaction dynamics study of the folding. A significant collapse of the radius of gyration from 30 A to 23.2 A occurs within 0.3 sec after the initiatiation of refolding by a urea dilution jump. the subsequent folding occurs on a considerably longer time scale. Experimental data may best be explained by the specific hydrophobic collapse model. The folding trajectory of the protein is located between those of alpha-helical and beta-sheet proteins; Escherichia coli [Arai 2007]
- modeling data of inhibitor PT682 in the active site indicate that binding would require ligand-induced conformational changes to the enzyme for the inhibitor to fit or that the inhibitor side-chain would have to adopt an alternative binding mode to that observed for similar inhibitors. The complexes have an increased active-site volume compared with complexes of the enzyme from Mus musculus; Pneumocystis carinii [Cody 2008a]
- modeling of 31 pyrimethamine derivatives into the active site of dihydrofolate reductase obtained from crystal structures 1J3I.pdb and 1J3K.pdb. Evaluation of predicted binding modes and key protein-ligand interactions; Plasmodium falciparum [Fogel 2008b]
- modeling of 32 pyrimethamine derivatives into the active site of dihydrofolate reductase obtained from crystal structure 1J3K.pdb. Evaluation of predicted binding modes and key protein-ligand interactions; Plasmodium falciparum [Fogel 2008a]
- modeling of complexes with inhibitors hydrochlorothiazide and indapamide. Compared to the DHFR-ethacrynic acid complex, DHFR-sulphadiazine, DHFR-indapamide, and DHFR-hydrochlorothiazide complexes have higher negative binding energies. The compounds may act similar to antibiotics from the perspective of binding with DHFR; Escherichia coli [Kaur 2020]
- modified microbatch method with PRG 4000 as the primary precipitating agent, crystals belong to the orthorhombic space group P2(1)2(1)2(1), with two molecules per asymmetric unit and 52% solvent content; Plasmodium falciparum [Chitnumsub 2004]
- mutant M1A/M16N/M20L/M42Y/M92F/C85A/C152S, increased structural flexibility and an increased size of the N-(p-aminobenzoyl)-L-glutamate binding cleft; Escherichia coli [Iwakura 2006]
- NMR-derived binary hvDHFR1:folate complex structure is presented to explore any possible conformational changes that occur upon binding folate; Haloferax volcanii [Boroujerdi 2009]
- no crystallographic data available, but model-based structure analysis; Homo sapiens [Kraut 1987]
- purified enzyme complexed with inhibitor N6-methyl-N6-1-naphthylpyrido[2,3-d]pyrimidine-2,4,6-triamine, and NADPH, hanging drop vapor diffusion method, mixing of 11.4-14.1 mg/ml protein in 50 mM MES, pH 6.0, 100 ml KCl, and a tenfold excess of NADPH and inhibitor, with reservoir solution containiing 35% PEG 2000, 49 mM MES, pH 6.0, and 100 mM KCl, equilibration against a reservoir solution consisting of 0.1 M HEPES pH 7.5, 25% PEG 2000 MM, X-ray diffraction structure determination and analyis at 1.61 A resolution, modeling; Pneumocystis carinii [Cody 2015]
- purified enzyme complexed with inhibitor N6-methyl-N6-1-naphthylpyrido[2,3-d]pyrimidine-2,4,6-triamine, and NADPH, X-ray diffraction structure determination and analyis; Pneumocystis jirovecii [Cody 2015]
- purified enzyme in ternary complex with inhibitors N6-methyl-N6-(4-isopropylphenyl)pyrido[2,3-d]pyrimidine-2,4,6-triamine or N6-methyl-N6-(3,4,5-trifluorophenyl)pyrido[2,3-d]pyrimidine-2,4,6-triamine, and NADPH, hanging drop vapor diffusion method, mixing of 7.9 mg/ml protein in 100 mM K2HPO4, pH 6.9, and 30% saturated ammonium sufate, and a tenfold excess of NADPH and inhibitor, with reservoir solution consisting of 100 mM K2HPO4, pH 6.9, 60% saturated ammonium sulfate, and 3% v/v ethanol, X-ray diffraction structure determination and analysis at 1.54 A resolution, modeling; Homo sapiens [Cody 2015]
- purified recombinant detagged enzyme in apoform or complex with inhibitor RAB, sitting drop vapor diffusion method, for the apoenzyme, mixing of 800 nl of 16.5 mg/ml protein in 20 mM Tris, pH 8.0, 150 mM NaCl, and 2 mM DTT, with 800 nl of well solution containing 5% PEG 3350 and 1.5 M ammonium citrate dibasic, pH 7.0, 1 week at room temperature, crystals complexed with RAB are grown from 1.1 M ammonium tartrate dibasic, pH 7.0, at 4°C in 2-3 months, X-ray diffraction structure determination and analysis at 2.1-2.3 A resolution, molecular replacement and modeling using DHFR structure from Bacillus stearothermophilus, PDB ID 1ZDR, as search model; Enterococcus faecalis [Bourne 2014]
- purified recombinant detagged wild-type enzyme and mutant K37Q in complex with inhibitor 2,4-diamino-6-[(2',5'-dichloro anilino)methyl]pyrido[2,3-d]pyrimidine, hanging drop vapour diffusion method, mixing of 20.4 mg/ml protein in 20 mM MES, pH 6.0, 100 mM KCl with a 0:1 molar excess of NADPH and inhibitor, and with reservoir solution containing 100 mM K2HPO4, pH 6.9, 60-64% saturated (NH4)2SO4, and 3% (v/v) ethyl alcohol, 0.01 ml drops, 4°C, for mutant K37Q/F69N, 10.9 mg/ml protein in 10 mM MES, pH 6.0, and 100 mM KCl, is mixed with with a 0:1 molar excess of NADPH and inhibitor, and with a reservoir solution containing 33-36% PEG 2000, 50 mM MES, pH 6.0, and 100 mM KCl, 14°C, X-ray diffraction structure determination and analysis at 2.2 A resolution, modeling; Pneumocystis carinii [Cody 2013]
- purified recombinant detagged wild-type enzyme and mutants Q35K and Q35K/N64F in complex with inhibitor 2,4-diamino-6-[(2',5'-dichloro anilino)methyl]pyrido[2,3-d]pyrimidine, hanging drop vapour diffusion method, mixing of 6.6-9.8 mg/ml protein in 100 mM K2HPO4, pH 6.9, and 30% saturated (NH4)2SO4 with a 0:1 molar excess of NADPH and inhibitor, and with reservoir solution containing 100 mM K2HPO4, pH 6.9, 60-64% saturated (NH4)2SO4, and 3% v/v ethyl alcohol, 0.01 ml drops, 14°C X-ray diffraction structure determination and analysis at 2.2 A resolution, molecular replacement methods using the coordinates for human DHFR, PDB ID 1U72, modeling; Homo sapiens [Cody 2013]
- purified recombinant enzyme, hanging drop vapor diffusion method, 13 mg/ml protein in 20 mM Tris pH 8.0, 20% glycerol, 0.1 mM EDTA and 2 mM DTT, incubation with 1.5 mM NADPH, mixing with an equal volume of crystallization solution containing 0.1 M Tris, pH 8.5, 35-40% PEG 4000 and 0.3-0.4 M MgCl2, X-ray diffraction structure determination and analysis at 1.95-2.11 A resolution; [Candida] glabrata [Liu 2009]
- purified recombinant His-tagged enzyme in complex with inhibitors RAB1 and trimethoprim, DHFR-RAB1 cocrystals grow within 1 to 2 days at 22°C in a sitting-drop format from a 30 mg/ml protein solution mixed 1:1 with a well solution containing 12% PEG 3350, 0.2 M CaCl2, 0.1 M MES, pH 5.8, and 3% glycerol. DHFR-TMP cocrystals grow within 10 days at 22°C in a sitting-drop format from a 42.5 mg/ml protein solution mixed 1:1 with a well solution containing 13% PEG 3350, 0.2 M CaCl2, 0.1 M MES, pH 5.45, and 1% ethanol, X-ray diffraction structure determination and analysis at 2.3 A resolution; Bacillus anthracis [Bourne 2009]
- purified recombinant His-tagged enzyme in complex with NADPH and inhibitor 3 or 4, sitting drop vapour diffusion method, mixing of 15 mg/ml protein with 1 mM NADPH, and 1 mM inhibitor 4 and concentration to 24 mg/ml protein, addition of reservoir solution containing 100 mM cacodylate, pH 7.4, 150 mM sodium acetate, 25% w/v PEG 8000 in a 1:2 ratio to 0.01 ml sitting drops, equilibration against 1 ml reservoir solution with additional 1 mM (final concentration) L-glutathione, or mixing of 15 mg/ml protein with 1 mM NADPH, and 1 mM inhibitor 3 and concentration to 24 mg/ml protein, addition of reservoir solution, containing 100 mM cacodylate, pH 7.4, 125 mM sodium acetate, 25% w/v PEG 8000, and 11 mM calcium chloride, in a 1:2 ratio to 0.01 ml sitting drops, equilibration against 1 ml reservoir solution with additional 11 mM (final concentration) betaine hydrochloride, both 1-5 days at 4°C, X-ray diffraction structure determination and analysis at 1.76 A resolution, molecular replacement; Klebsiella pneumoniae [Lamb 2014]
- purified recombinant His-tagged enzyme, mixing of 0.001 ml of 8 mg/ml protein solution with 0.001 ml of well solution containing 100 mM Tris-HCl, pH 8.0, and 2.0 M ammonium sulfate, at 18°C, two weeks, X-ray diffraction structure determination and analysis at 1.95 A resolution, molecular replacement using the modified structure of chicken liver DHFR, PDB ID 8DFR, as search model; Schistosoma mansoni [Serrao 2017]
- purified recombinant His-tagged TbDHFR-TS, sitting drop vapour diffusion method, a few days at at 8°C or at room temperature, drops consist of 0.001 ml of protein solution and 0.001 ml of precipitant equilibrated against a 0.2 ml of reservoir solution. No crystal growth is observed over one year of incubation, preventing to obtain structural information on the enzyme; Trypanosoma brucei brucei [Tassone 2021]
- purified recombinant mutant V77A/I130M/I138V enzyme in complex with inhibitor 2,4-diamino-5-[3-(2,5-dimethoxyphenyl)prop-1-ynyl]-6-ethylpyrimidine, hanging-drop vapor diffusion in 25% w/v PEG 10,000, 0.1 M MES, pH 6.5, at an equal ratio of protein to crystallization solution. Microseeding is used to obtain isolated crystals in 10% w/v PEG 10000 and 0.1 M MES, pH 6.5, at a protein concentration of 10 mg/ml, improved by 15% ethylene glycol. X-ray diffraction structure determination and analysis at 2.5 A resolution; Bacillus anthracis [Beierlein 2008]
- purified recombinant wild-type and mutant enzymes bound to cofactor NADPH and inhibitors 5, 8, 10, and 15, hanging-drop vaporization method, 12 mg/ml protein is incubated with 1 mM inhibitor and 2 mM NADPH on ice for 2 h, mixing of equal volumes of the protein:ligand:NADPH solution with an optimized crystallization solution consisting of 15% PEG 10000, 150 mM sodium acetate, 100 mM MES, pH 6.5, and 5% butyrlactone, 5-7 days X-ray diffraction structure determination and analysis at 1.69-2.35 A resolutions, overview; Staphylococcus aureus [Frey 2009]
- purified recombinant wild-type and mutant enzymes in complex with inhibitor trimethoprim, hanging drop vapour diffusion method, 30.6 mg/ml wild-type enzyme protein mixed with 1 mM NADPH and 1 mM trimethoprim and incubated on ice for 3 h, mixing the protein 1:1 with a reservoir solution containing 30 mM citric acid/40 mM bis-tris propane pH 6.4, 13.3% PEG 3350, and 16.7% PEG 6000 and incubating at 22°C, hexagonal rod crystals form in 1-2 weeks, X-ray diffraction structure determination and analysis at 3.0 and 1.95 A resolution, respectively, molecular replacement and structure modelling; Staphylococcus aureus [Heaslet 2009]
- purified recombinant wild-type and mutant enzymes Q35K, Q35S/N64F, and Q35S/N64S in complex with NADPH and inhibitor PY957, hanging drop vapor diffusion method using, 0.010 ml protein solution containing 4.2 mg/ml for the single mutant protein and 6.6 mg/ml for the double mutant proteins in 100 mM K2HPO4, pH 6.9, with 30% saturated ammonium sulfate with a 10:1 molar excess of NADPH and PY957, are mixed with reservoir solution containing 100 mM K2HPO4, pH 6.9, and 60% saturated ammonium sulfate with 3% v/v ethanol, 3 days at 14°C, X-ray diffraction structure determination and analysis at 1.2-2.0 A resolution; Homo sapiens [Cody 2009b]
- purified recombinant wild-type TS-DHFR enzyme and truncated TS-DHFR mutant lacking the surface loops, complexed with dUMP and NADPH, as well as with inhibitors methotrexate and N10-propargyl-5,8-dideazafolate, 10 mg/ml protein with 10 mM of each ligand is mixed with mixed with 18% PEG 3350, 0.1 M potassium formate in a 1:1 ratio, 4-6 days, X-ray diffraction structure determination and analysis at 3.7 A and 2.2 A resolution, respectively; Toxoplasma gondii [Sharma 2013]
- self-organized polymer model to monitor the kinetics of closed to occluded and reverse transitions. During the closed to occluded transition, coordinated changes in a number of residues in the loop domain enable the M20 loop to slide along the alpha-helix in the adenosine-binding domain. Sliding is triggered by pulling of the M20 loop by the betaG-betaH loop and the pushing action of the betaG-betaH loop. The residues that facilitate the M20 loop motion are part of the network of residues that transmit allosteric signals during the close to occluded transition. Replacement of M16 and G121 by a disulfide cross-link impedes that transition. The order of events in the occluded to closed transition is not the reverse of the forward transition. The contact E18-S49 in the occluded structure persists until the sliding of the M20 loop is nearly complete; Escherichia coli [Chen 2007]

References:
[Kraut 1987] Kraut, J.; Matthews, D.A. Dihydrofolate reductase (1987), Biol. Macromol. and Assem. (Junak, F. , McPherson, eds. ), 3, 1-71.
[Freisheim 1984] Freisheim, J.H.; Matthews, D.A. The comparative biochemistry of dihydrofolate reductase (1984), Folate Antagonists Ther. Agents (Sirotnak, F. M. , ed. ), 1, 69-131.
[Roth 1983] Roth, B.; Bliss, E.; Beddell, C.R. Inhibitors of dihydrofolate reductase (1983), Top. Mol. Struct. Biol., 3, 363-393.
[Bolin 1982] Bolin, J.T.; Filman, D.J.; Matthews, D.A.; Hamlin, R.C.; Kraut, J. Crystal structures of Escherichia coli and Lactobacillus casei dihydrofolate reductase refined at 1.7 A resolution. I. General features and binding of methotrexate (1982), J. Biol. Chem., 257, 13650-13662.
[Oe 1983] Oe, H.; Kohashi, M.; Iwai, K. The occurence and properties of pteridine reductase: dihydrofolate reductase in Crithidia fasciculata (1983), Agric. Biol. Chem., 47, 251-258.
[Ferone 1980] Ferone, R.; Roland, S. Dihydrofolate reductase: thymidylate synthase, a bifunctional polypeptide from Crithidia fasciculata (1980), Proc. Natl. Acad. Sci. USA, 77, 5802-5806.
[Baccanari 1975] Baccanari, D.; Phillips, A.; Smith, S.; Sinski, D.; Burchall, J. Purification and properties of Escherichia coli dihydrofolate reductase (1975), Biochemistry, 14, 5267-5273.
[Dann 1976] Dann, J.G.; Ostler, G.; Bjur, R.A.; King, R.W.; Scudder, P.; Turner, P.C.; Roberts, G.C.K.; Burgen, A.S.V.; Harding, N.G.L. Large-scale purification and characterization of dihydrofolate reductase from a methotrexate-resistant strain of Lactobacillus casei (1976), Biochem. J., 157, 559-571.
[Joyner 1984] Joyner, S.S.; Fling, M.E.; Stone, D.; Baccanari, D.P. Characterization of an R-plasmid dihydrofolate reductase with a monomeric structure (1984), J. Biol. Chem., 259, 5851-5856.
[Ratnam 1987] Ratnam, S.; Delcamp, T.J.; Hynes, J.B.; Freisheim, J.H. Purification and characterization of dihydrofolate reductase from soybean seedlings (1987), Arch. Biochem. Biophys., 255, 279-289.
[Baccanari 1989] Baccanari, D.P.; Tansik, R.L.; Joyner, S.S.; Fling, M.E.; Smith, P.L. Characterization of Candida albicans dihydrofolate reductase (1989), J. Biol. Chem., 264, 1100-1107.
[Rancourt 1990] Rancourt, S.L.; Walker, V.K. The purification of dihydrofolate reductase from Drosophila melanogaster (1990), Biochim. Biophys. Acta, 1039, 261-268.
[Meek 1985] Meek, T.D.; Garvey, E.P.; Santi, D.V. Purification and characterization of the bifunctional thymidylate synthetase-dihydrofolate reductase from methotrexate-resistant Leishmania tropica (1985), Biochemistry, 24, 678-686.
[Bachmann 1987] Bachmann, B.; Follmann, H. Deoxyribonucleotide biosynthesis in green algae: characterization of thymidylate synthase-dihydrofolate reductase in Scenedesmus obliquus (1987), Arch. Biochem. Biophys., 256, 244-252.
[Jarabak 1971] Jarabak, J.; Bachur, N.R. A soluble dihydrofolate reductase from human placenta: purification and properties (1971), Arch. Biochem. Biophys., 142, 417-425.
[Johnson 1982] Johnson, S.J.; Gupta, S.V.; Stevenson, K.J.; Freisheim, J.H. Purification and characterization of dihydrofolate reductase from Walker 256 carcinosarcoma (1982), Can. J. Biochem., 60, 1132-1142.
[Kaufman 1966] Kaufman, B.T.; Gardiner, R.C. Studies on dihydrofolic reductase. I. Purification and properties of dihydrofolic reductase from chicken liver (1966), J. Biol. Chem., 241, 1319-1328.
[Kaufman 1976] Kaufman, B.T.; Kemerer, V.F. Purification and characterization of beef liver dihydrofolate reductase (1976), Arch. Biochem. Biophys., 172, 289-300.
[Boles 1995] Boles, J.O.; Lewinski, K.; Kuncle, M.G.; Hatada, M.; Lebioda, L.; Dunlap, R.B.; Odom, J.D. Expression, characterization and crystallographic analysis of telluromethionyl dihydrofolate reductase (1995), Acta Crystallogr. Sect. D, 51, 731-739.
[Delves 1993] Delves, C.J.; Ballantine, S.P.; Tansik, R.L.; Baccanari, D.P.; Stammers, D.K. Refolding of recombinant Pneumocystis carinii dihydrofolate reductase and characterization of the enzyme (1993), Protein Expr. Purif., 4, 16-23.
[Sirawaraporn 1997] Sirawaraporn, W.; Yongkiettrakul, S.; Sirawaraporn, R.; Yuthavong, Y.; Santi, D.V. Plasmodium falciparum: asparagine mutant at residue 108 of dihydrofolate reductase is an optimal antifolate-resistant single mutant (1997), Exp. Parasitol., 87, 245-252.
[Tahar 2001] Tahar, R.; de Pecoulas, P.E.; Basco, L.K.; Chiadmi, M.; Mazabraud, A. Kinetic properties of dihydrofolate reductase from wild-type and mutant Plasmodium vivax expressed in Escherichia coli (2001), Mol. Biochem. Parasitol., 113, 241-249.
[Chitnumsub 2004] Chitnumsub, P.; Yuvaniyama, J.; Vanichtanankul, J.; Kamchonwongpaisan, S.; Walkinshaw, M.D.; Yuthavong, Y. Characterization, crystallization and preliminary X-ray analysis of bifunctional dihydrofolate reductase-thymidylate synthase from Plasmodium falciparum (2004), Acta Crystallogr. Sect. D, 60, 780-783.
[Iwakura 2006] Iwakura, M.; Maki, K.; Takahashi, H.; Takenawa, T.; Yokota, A.; Katayanagi, K.; Kamiyama, T.; Gekko, K. Evolutional design of a hyperactive cysteine- and methionine-free mutant of Escherichia coli dihydrofolate reductase (2006), J. Biol. Chem., 281, 13234-13246.
[Summerfield 2006] Summerfield, R.L.; Daigle, D.M.; Mayer, S.; Mallik, D.; Hughes, D.W.; Jackson, S.G.; Sulek, M.; Organ, M.G.; Brown, E.D.; Junop, M.S. A 2.13 A structure of E. coli dihydrofolate reductase bound to a novel competitive inhibitor reveals a new binding surface involving the M20 loop region (2006), J. Med. Chem., 49, 6977-6986.
[Argyrou 2006] Argyrou, A.; Vetting, M.W.; Aladegbami, B.; Blanchard, J.S. Mycobacterium tuberculosis dihydrofolate reductase is a target for isoniazid (2006), Nat. Struct. Mol. Biol., 13, 408-413.
[Boehr 2006] Boehr, D.D.; McElheny, D.; Dyson, H.J.; Wright, P.E. The dynamic energy landscape of dihydrofolate reductase catalysis (2006), Science, 313, 1638-1642.
[Cody 2008a] Cody, V.; Pace, J.; Rosowsky, A. Structural analysis of a holoenzyme complex of mouse dihydrofolate reductase with NADPH and a ternary complex with the potent and selective inhibitor 2,4-diamino-6-(2-hydroxydibenz[b,f]azepin-5-yl)methylpteridine (2008), Acta Crystallogr. Sect. D, 64, 977-984.
[Meinhold 2008] Meinhold, L.; Clement, D.; Tehei, M.; Daniel, R.; Finney, J.L.; Smith, J.C. Protein dynamics and stability: the distribution of atomic fluctuations in thermophilic and mesophilic dihydrofolate reductase derived using elastic incoherent neutron scattering (2008), Biophys. J., 94, 4812-4818.
[Kao 2008] Kao, T.T.; Wang, K.C.; Chang, W.N.; Lin, C.Y.; Chen, B.H.; Wu, H.L.; Shi, G.Y.; Tsai, J.N.; Fu, T.F. Characterization and comparative studies of zebrafish and human recombinant dihydrofolate reductases-inhibition by folic acid and polyphenols (2008), Drug Metab. Dispos., 36, 508-516.
[da Cunha 2008] da Cunha, E.F.; Ramalho, T.C.; Reynolds, R.C. Binding mode analysis of 2,4-diamino-5-methyl-5-deaza-6-substituted pteridines with Mycobacterium tuberculosis and human dihydrofolate reductases (2008), J. Biomol. Struct. Dyn., 25, 377-385.
[Fogel 2008a] Fogel, G.B.; Cheung, M.; Pittman, E.; Hecht, D. Modeling the inhibition of quadruple mutant Plasmodium falciparum dihydrofolate reductase by pyrimethamine derivatives (2008), J. Comput. Aided Mol. Des., 22, 29-38.
[Maitarad 2008] Maitarad, P.; Saparpakorn, P.; Hannongbua, S.; Kamchonwongpaisan, S.; Tarnchompoo, B.; Yuthavong, Y. Particular interaction between pyrimethamine derivatives and quadruple mutant type dihydrofolate reductase of Plasmodium falciparum: CoMFA and quantum chemical calculations studies (2008), J. Enzyme Inhib. Med. Chem., 24, 471-479.
[Bennett 2007] Bennett, B.C.; Xu, H.; Simmerman, R.F.; Lee, R.E.; Dealwis, C.G. Crystal structure of the anthrax drug target, Bacillus anthracis dihydrofolate reductase (2007), J. Med. Chem., 50, 4374-4381.
[Arai 2007] Arai, M.; Kondrashkina, E.; Kayatekin, C.; Matthews, C.R.; Iwakura, M.; Bilsel, O. Microsecond hydrophobic collapse in the folding of Escherichia coli dihydrofolate reductase, an alpha/beta-type protein (2007), J. Mol. Biol., 368, 219-229.
[Chen 2007] Chen, J.; Dima, R.I.; Thirumalai, D. Allosteric communication in dihydrofolate reductase: signaling network and pathways for closed to occluded transition and back (2007), J. Mol. Biol., 374, 250-266.
[Fogel 2008b] Fogel, G.B.; Cheung, M.; Pittman, E.; Hecht, D. In silico screening against wild-type and mutant Plasmodium falciparum dihydrofolate reductase (2008), J. Mol. Graph. Model., 26, 1145-1152.
[Cody 2009a] Cody, V.; Pace, J.; Lin, L.; Gangjee, A. The Z isomer of 2,4-diaminofuro[2,3-d]pyrimidine antifolate promotes unusual crystal packing in a human dihydrofolate reductase ternary complex (2009), Acta Crystallogr. Sect. F, 65, 762-766.
[Bourne 2009] Bourne, C.R.; Bunce, R.A.; Bourne, P.C.; Berlin, K.D.; Barrow, E.W.; Barrow, W.W. Crystal structure of Bacillus anthracis dihydrofolate reductase with the dihydrophthalazine-based trimethoprim derivative RAB1 provides a structural explanation of potency and selectivity (2009), Antimicrob. Agents Chemother., 53, 3065-3073.
[Cody 2009b] Cody, V.; Pace, J.; Makin, J.; Piraino, J.; Queener, S.F.; Rosowsky, A. Correlations of inhibitor kinetics for Pneumocystis jirovecii and human dihydrofolate reductase with structural data for human active site mutant enzyme complexes (dagger) (double dagger) (2009), Biochemistry, 48, 1702-1711.
[Liu 2009] Liu, J.; Bolstad, D.B.; Smith, A.E.; Priestley, N.D.; Wright, D.L.; Anderson, A.C. Probing the active site of Candida glabrata dihydrofolate reductase with high resolution crystal structures and the synthesis of new inhibitors (2009), Chem. Biol. Drug Des., 73, 62-74.
[Beierlein 2008] Beierlein, J.M.; Frey, K.M.; Bolstad, D.B.; Pelphrey, P.M.; Joska, T.M.; Smith, A.E.; Priestley, N.D.; Wright, D.L.; Anderson, A.C. Synthetic and crystallographic studies of a new inhibitor series targeting Bacillus anthracis dihydrofolate reductase (2008), J. Med. Chem., 51, 7532-7540.
[Gangjee 2009b] Gangjee, A.; Li, W.; Kisliuk, R.L.; Cody, V.; Pace, J.; Piraino, J.; Makin, J. Design, synthesis, and X-ray crystal structure of classical and nonclassical 2-amino-4-oxo-5-substituted-6-ethylthieno[2,3-d]pyrimidines as dual thymidylate synthase and dihydrofolate reductase inhibitors and as potential antitumor agents (2009), J. Med. Chem., 52, 4892-4902.
[Frey 2009] Frey, K.M.; Liu, J.; Lombardo, M.N.; Bolstad, D.B.; Wright, D.L.; Anderson, A.C. Crystal structures of wild-type and mutant methicillin-resistant Staphylococcus aureus dihydrofolate reductase reveal an alternate conformation of NADPH that may be linked to trimethoprim resistance (2009), J. Mol. Biol., 387, 1298-1308.
[Bennett 2009] Bennett, B.C.; Wan, Q.; Ahmad, M.F.; Langan, P.; Dealwis, C.G. X-ray structure of the ternary MTX-NADPH complex of the anthrax dihydrofolate reductase: a pharmacophore for dual-site inhibitor design (2009), J. Struct. Biol., 166, 162-171.
[Heaslet 2009] Heaslet, H.; Harris, M.; Fahnoe, K.; Sarver, R.; Putz, H.; Chang, J.; Subramanyam, C.; Barreiro, G.; Miller, J. Structural comparison of chromosomal and exogenous dihydrofolate reductase from Staphylococcus aureus in complex with the potent inhibitor trimethoprim (2009), Proteins, 76, 706-717.
[Vanichtanankul 2011] Vanichtanankul, J.; Taweechai, S.; Yuvaniyama, J.; Vilaivan, T.; Chitnumsub, P.; Kamchonwongpaisan, S.; Yuthavong, Y. Trypanosomal dihydrofolate reductase reveals natural antifolate resistance (2011), ACS Chem. Biol., 6, 905-911.
[Boroujerdi 2009] Boroujerdi, A.F.; Young, J.K. NMR-derived folate-bound structure of dihydrofolate reductase 1 from the halophile Haloferax volcanii (2009), Biopolymers, 91, 140-114.
[Wright 2002] Wright, D.B.; Banks, D.D.; Lohman, J.R.; Hilsenbeck, J.L.; Gloss, L.M. The effect of salts on the activity and stability of Escherichia coli and Haloferax volcanii dihydrofolate reductases (2002), J. Mol. Biol., 323, 327-344.
[Cody 2015] Cody, V.; Pace, J.; Namjoshi, O.; Gangjee, A. Structure-activity correlations for three pyrido[2,3-d]pyrimidine antifolates binding to human and Pneumocystis carinii dihydrofolate reductase (2015), Acta Crystallogr. Sect. F, 71, 799-803 .
[Serrao 2017] Serrao, V.; Romanello, L.; Cassago, A.; de Souza, J.; Cheleski, J.; DeMarco, R.; Brandao-Neto, J.; Pereira, H. Structure and kinetics assays of recombinant Schistosoma mansoni dihydrofolate reductase (2017), Acta Trop., 170, 190-196 .
[Cody 2013] Cody, V.; Pace, J.; Queener, S.; Adair, O.; Gangjee, A. Kinetic and structural analysis for potent antifolate inhibition of Pneumocystis jirovecii, Pneumocystis carinii, and human dihydrofolate reductases and their active-site variants (2013), Antimicrob. Agents Chemother., 57, 2669-2677 .
[Lamb 2014] Lamb, K.M.; Lombardo, M.N.; Alverson, J.; Priestley, N.D.; Wright, D.L.; Anderson, A.C. Crystal structures of Klebsiella pneumoniae dihydrofolate reductase bound to propargyl-linked antifolates reveal features for potency and selectivity (2014), Antimicrob. Agents Chemother., 58, 7484-7491 .
[Sharma 2013] Sharma, H.; Landau, M.; Vargo, M.; Spasov, K.; Anderson, K. First three-dimensional structure of Toxoplasma gondii thymidylate synthase-dihydrofolate reductase Insights for catalysis, interdomain interactions, and substrate channeling (2013), Biochemistry, 52, 7305-7317 .
[Bourne 2014] Bourne, C.; Wakeham, N.; Webb, N.; Nammalwar, B.; Bunce, R.; Berlin, K.; Barrow, W. The structure and competitive substrate inhibition of dihydrofolate reductase from Enterococcus faecalis reveal restrictions to cofactor docking (2014), Biochemistry, 53, 1228-1238 .
[Osorio 2013] Osorio, E.; Aguilera, C.; Naranjo, N.; Mari­n, M.; Muskus, C. Biochemical characterization of the bifunctional enzyme dihydrofolate reductase-thymidylate synthase from Leishmania (Viannia) and its evaluation as a drug target (2013), Biomedica, 33, 393-401 .
[Kumar 2014] Kumar, V.P.; Cisneros, J.A.; Frey, K.M.; Castellanos-Gonzalez, A.; Wang, Y.; Gangjee, A.; White, A.C.; Jorgensen, W.L.; Anderson, K.S. Structural studies provide clues for analog design of specific inhibitors of Cryptosporidium hominis thymidylate synthase-dihydrofolate reductase (2014), Bioorg. Med. Chem. Lett., 24, 4158-4161 .
[Lim 2014] Lim, S.I.; Mizuta, Y.; Takasu, A.; Kim, Y.H.; Kwon, I. Site-specific bioconjugation of a murine dihydrofolate reductase enzyme by copper(I)-catalyzed azide-alkyne cycloaddition with retained activity (2014), PLoS ONE, 9, e98403 .
[Wan 2021] Wan, Q.; Bennett, B.C.; Wymore, T.; Li, Z.; Wilson, M.A.; Brooks, C.L.; Langan, P.; Kovalevsky, A.; Dealwis, C.G. Capturing the catalytic proton of dihydrofolate reductase Implications for general acid-Base catalysis (2021), ACS Catal., 11, 5873-5884 .
[Kaur 2020] Kaur, S.; Bhattacharyya, R.; Banerjee, D. Hydrochlorothiazide and indapamide bind the NADPH binding site of bacterial dihydrofolate reductase results of an in-silico study and their implications (2020), In Silico Pharmacol., 8, 005 .
[Oyen 2017] Oyen, D.; Fenwick, R.B.; Aoto, P.C.; Stanfield, R.L.; Wilson, I.A.; Dyson, H.J.; Wright, P.E. Defining the structural basis for allosteric product release from E. coli dihydrofolate reductase using NMR relaxation dispersion (2017), J. Am. Chem. Soc., 139, 11233-11240 .
[Tassone 2021] Tassone, G.; Landi, G.; Linciano, P.; Francesconi, V.; Tonelli, M.; Tagliazucchi, L.; Costi, M.P.; Mangani, S.; Pozzi, C. Evidence of pyrimethamine and cycloguanil analogues as dual inhibitors of Trypanosoma brucei pteridine reductase and dihydrofolate reductase (2021), Pharmaceuticals, 14, 636 .